iCBG21FR (BioModels MODEL2102050001): G cgb00071
Organism: Corynebacterium glutamicum ATCC 13032
24 reactions and 16 genes.

1. 3-oxoadipyl-CoA thiolase, EC 2.3.1.174, 2.3.1.16
   3-Oxoadipyl-CoA + CoA => Succinyl-CoA + Acetyl-CoA  (cytosol)
   Genes: lcl_NC_006958_1_prot_WP_003859251_1_2275

2. Acetyl-CoA C-acetyltransferase, EC 2.3.1.9
   2 Acetyl-CoA <=> CoA + Acetoacetyl-CoA  (cytosol)
   Genes: lcl_NC_006958_1_prot_WP_003859251_1_2275

3. Acetyl-CoA C-acyltransferase (butanoyl-CoA) (r), EC 2.3.1.16, 2.3.1.9
   Butanoyl-CoA + Acetyl-CoA <=> CoA + 3-Oxohexanoyl-CoA  (cytosol)
   Genes: lcl_NC_006958_1_prot_WP_003859251_1_2275

4. Aminobutyraldehyde dehydrogenase, EC 1.2.1.3, 1.2.1.-, 1.2.1.19
   4-Aminobutanal + H2O + NAD+ => 4-Aminobutanoate + NADH + 2 H+  (cytosol)
   Genes: lcl_NC_006958_1_prot_WP_011013661_1_441 or lcl_NC_006958_1_prot_WP_011013720_1_527 or lcl_NC_006958_1_prot_WP_011015295_1_2545

5. Aldehyde dehydrogenase  formaldehyde  NAD, EC 1.2.1.46
   NAD+ + H2O + Formaldehyde => NADH + 2 H+ + Formate  (cytosol)
   Genes: lcl_NC_006958_1_prot_WP_003863269_1_315 or lcl_NC_006958_1_prot_WP_011013571_1_326 or lcl_NC_006958_1_prot_WP_011013720_1_527 or lcl_NC_006958_1_prot_WP_011015295_1_2545

6. Aldehyde dehydrogenase  propanal  NAD
   H2O + NAD+ + Propanal => NADH + Propionate (n-C3:0) + 2 H+  (cytosol)
   Genes: lcl_NC_006958_1_prot_WP_011013720_1_527 or lcl_NC_006958_1_prot_WP_011015295_1_2545

7. Aldehyde dehydrogenase  aminoacetaldehyde  NAD
   Aminoacetaldehyde + NAD+ + H2O => NADH + H+ + Glycine  (cytosol)
   Genes: lcl_NC_006958_1_prot_WP_011013720_1_527 or lcl_NC_006958_1_prot_WP_011015295_1_2545

8. Aldehyde dehydrogenase (butanal, NAD)
   H2O + NAD+ + Butanal => NADH + 2 H+ + Butyrate (n-C4:0)  (cytosol)
   Genes: lcl_NC_006958_1_prot_WP_011013720_1_527 or lcl_NC_006958_1_prot_WP_011015295_1_2545

9. Aldehyde dehydrogenase  hexanal  NAD, EC 1.2.1.5, 1.2.1.36, 1.2.1.3, 1.2.1.48
   NAD+ + H2O + Hexanal => NADH + 2 H+ + Hexanoate (n-C6:0)  (cytosol)
   Genes: lcl_NC_006958_1_prot_WP_011013720_1_527 or lcl_NC_006958_1_prot_WP_011015295_1_2545

10. Betaine-aldehyde dehydrogenase, EC 1.2.1.8
   NAD+ + H2O + Betaine aldehyde => NADH + 2 H+ + Glycine betaine  (cytosol)
   Genes: lcl_NC_006958_1_prot_WP_011013720_1_527

11. Betaine-aldehyde dehydrogenase, EC 1.2.1.8
   H2O + Betaine aldehyde + NADP+ => 2 H+ + NADPH + Glycine betaine  (cytosol)
   Genes: lcl_NC_006958_1_prot_WP_011013720_1_527

12. Fatty acid  CoA ligase  tetradecanoate
   ATP + Tetradecanoate (n-C14:0) + CoA => Tetradecanoyl-CoA (n-C14:0CoA) + AMP + Diphosphate  (cytosol)
   Genes: lcl_NC_006958_1_prot_WP_003855494_1_390 or lcl_NC_006958_1_prot_WP_011013532_1_281

13. Fatty acid  CoA ligase  hexadecanoate, EC 6.2.1.3
   Hexadecanoate (n-C16:0) + ATP + CoA => Palmitoyl-CoA (n-C16:0CoA) + AMP + Diphosphate  (cytosol)
   Genes: lcl_NC_006958_1_prot_WP_003855494_1_390 or lcl_NC_006958_1_prot_WP_003859440_1_2180 or lcl_NC_006958_1_prot_WP_011013532_1_281

14. Fatty acid  CoA ligase  hexadecenoate
   ATP + Hexadecenoate (n-C16:1) + CoA => Hexadecenoyl-CoA (n-C16:1CoA) + AMP + Diphosphate  (cytosol)
   Genes: lcl_NC_006958_1_prot_WP_003855494_1_390 or lcl_NC_006958_1_prot_WP_011013532_1_281

15. Fatty acid  CoA ligase  octadecenoate
   ATP + Octadecenoate (n-C18:1) + CoA => Octadecenoyl-CoA (n-C18:1CoA) + AMP + Diphosphate  (cytosol)
   Genes: lcl_NC_006958_1_prot_WP_003855494_1_390 or lcl_NC_006958_1_prot_WP_011013532_1_281

16. Glycolaldehyde dehydrogenase, EC 1.2.1.21
   Glycolaldehyde + H2O + NAD+ => NADH + 2 H+ + Glycolate  (cytosol)
   Genes: lcl_NC_006958_1_prot_WP_011013720_1_527 or lcl_NC_006958_1_prot_WP_011015295_1_2545

17. Glyoxylate oxidase
   Glyoxylate + H2O + NAD+ => NADH + 2 H+ + Oxalate  (cytosol)
   Genes: lcl_NC_006958_1_prot_WP_011013720_1_527 or lcl_NC_006958_1_prot_WP_011015295_1_2545 or lcl_NC_006958_1_prot_WP_011015386_1_2669

18. D-Glyceraldehyde dehydrogenase, EC 1.2.1.3
   D-Glyceraldehyde + NAD+ + H2O => (R)-Glycerate + NADH + 2 H+  (cytosol)
   Genes: lcl_NC_006958_1_prot_WP_011013720_1_527 or lcl_NC_006958_1_prot_WP_011015295_1_2545 or lcl_NC_006958_1_prot_WP_011015386_1_2669

19. Lactaldehyde dehydrogenase, EC 1.2.1.22
   L-Lactaldehyde + NAD+ + H2O => NADH + 2 H+ + L-Lactate  (cytosol)
   Genes: lcl_NC_006958_1_prot_WP_011013720_1_527 or lcl_NC_006958_1_prot_WP_011015295_1_2545 or lcl_NC_006958_1_prot_WP_011015386_1_2669

20. Succinate-semialdehyde dehydrogenase (NADP), EC 1.2.1.79, 1.2.1.16
   H2O + NADP+ + Succinic semialdehyde => Succinate + 2 H+ + NADPH  (cytosol)
   Genes: lcl_NC_006958_1_prot_WP_011013348_1_51 or lcl_NC_006958_1_prot_WP_011013720_1_527 or lcl_NC_006958_1_prot_WP_011015326_1_2588

21. Alcohol dehydrogenase  reverse rxn  acetaldehyde   ethanol, EC 1.1.1.1, 1.1.1.71
   NADH + Acetaldehyde + H+ => NAD+ + Ethanol  (cytosol)
   Genes: lcl_NC_006958_1_prot_WP_011014164_1_1124 or lcl_NC_006958_1_prot_WP_011015397_1_2680

22. Alcohol dehydrogenase (ethanol), EC 1.1.1.1, 1.1.1.71
   Ethanol + NAD+ <=> NADH + H+ + Acetaldehyde  (cytosol)
   Genes: lcl_NC_006958_1_prot_WP_011014164_1_1124 or lcl_NC_006958_1_prot_WP_011015397_1_2680 or lcl_NC_006958_1_prot_WP_011015597_1_2920

23. Aldehyde dehydrogenase (acetaldehyde, NAD), EC 1.2.1.5, 1.2.1.3
   NAD+ + H2O + Acetaldehyde => NADH + Acetate + 2 H+  (cytosol)
   Genes: lcl_NC_006958_1_prot_WP_011013720_1_527 or lcl_NC_006958_1_prot_WP_011015295_1_2545 or lcl_NC_006958_1_prot_WP_011015386_1_2669 or lcl_NC_006958_1_prot_WP_011265946_1_2345

24. Aldehyde dehydrogenase (acetaldehyde, NADP), EC 1.2.1.5, 1.2.1.4, 1.2.1.-
   H2O + Acetaldehyde + NADP+ => Acetate + NADPH + 2 H+  (cytosol)
   Genes: lcl_NC_006958_1_prot_WP_011013720_1_527 or lcl_NC_006958_1_prot_WP_011015386_1_2669